Regulon: vapB42 regulon
Species: Mycobacterium tuberculosis H37Rv
Database: Abasy Atlas
Regulator gene: antitoxin VapB42

Activated targets (1):
- vapB42, antitoxin VapB42: weak evidence
